Relations of Homo sapiens DAZL in PhosphoSitePlus, through Pathway Commons

DAZL has its phosphorylation controlled by MAPKAPK2 [PMID 27280388].